Organism: Pseudomonas aeruginosa PAO1
Location: Cytoplasm (Probable)
General function: Involved in catalase activity
Specific function: Decomposes hydrogen peroxide into water and oxygen; serves to protect cells from the toxic effects of hydrogen peroxide

Metabolites
3-Hydroxyanthranilic acid; Cinnavalininate; ferroheme b; Formaldehyde; Heme D; Hydrogen ion; Hydrogen peroxide; Methanol; Oxygen; Superoxide anion; Water

Gene Ontology
Function: antioxidant activity; binding; catalase activity; cation binding; heme binding; ion binding; iron ion binding; metal ion binding; peroxidase activity; transition metal ion binding
Process: metabolic process; oxidation reduction; response to oxidative stress; response to stimulus; response to stress

Protein: Catalase HPII (katE, PA2147); also called Hydroxyperoxidase II